Organism: Homo sapiens
EC: 1.14.11.80
Specific function: Catalyzes the conversion of methylcytosine (5mC) to 5-hydroxymethylcytosine (hmC). Plays an important role in myelopoiesis. The clear function of 5-hydroxymethylcytosine (hmC) is still unclear but it may influence chromatin structure and recruit specific factors or may constitute an intermediate component in cytosine demethylation.

Reactions:
DNA 5-methylcytosine + Oxoglutaric acid + Oxygen = DNA 5-hydroxymethylcytosine + Succinic acid + CO(2) (experimental data)

Associated metabolites:
Oxoglutaric acid; Oxygen; Succinic acid; 5-Formylcytosine

Gene Ontology:
Biological process: cell cycle; myeloid cell differentiation; kidney development; post-embryonic development
Molecular function: metal ion binding; methylcytosine dioxygenase activity; oxidoreductase activity, acting on single donors with incorporation of molecular oxygen, incorporation of two atoms of oxygen

Protein: Methylcytosine dioxygenase TET2 (gene TET2, UniProt Q6N021, HMDBP11973, locus 4q24)